Schematic view of the TLR4 signaling pathway.Notes: Upon binding of lipopolysaccharide (LPS) to the TLR4 complex (TLR4–LBP–CD14–MD2), TLR4 signals through MyD88-dependent and/or MyD88-independent pathways
Novel perspectives on non-canonical inflammasome activation. Catherine Emma Diamond, et al. Immunotargets Ther. 2015;4:131-141. PMC4918253, F1

Schematic view of the TLR4 signaling pathway.Notes: Upon binding of lipopolysaccharide (LPS) to the TLR4 complex (TLR4–LBP–CD14–MD2), TLR4 signals through MyD88-dependent and/or MyD88-independent pathways. The MyD88-dependent pathway is triggered by MyD88 recruitment of TRAF6 and IRAKs, which, in turn, results in activation of TAK1. TAK1 phosphorylates IKKβ, leading to IκBa and activation of NF-κB. NF-κB translocates to the nucleus to promote the transcription of proinflammatory genes (such as IL-1α/β, IL-18, IL-6, and TNFα). The MyD88-independent pathway relies on TRIF recruitment of RIP1 or TRAF3. TRAF3 activates IRF3 through TBK1, inducing transcription of type I interferons (IFNs) and IFN-inducible genes.Abbreviations: TLR4, Toll-like receptor 4; MD2, Myeloid differentiation factor 2; TIRAP, TIR domain-containing adaptor protein; TRAM, TRIF-related adaptor molecule; MyD88, myeloid differentiation primary response gene 88; TRIF, TIR-domain-containing adapter-inducing interferon-β; TNFα, tumor necrosis factor α; TRAF6, TNF-receptor associated factor 6; IRAKs, IL-1 receptor-associated kinases; TGFβ, Transforming growth factor beta; TAK1, TGFβ-activated kinase; IRF3, interferon regulatory factor 3; IL, interleukin; LBP, lipopolysaccharide binding protein; RIP1, receptor-interacting protein 1; IKKε, I-kappa-B kinase epsilon; IFN, interferon.

Text mining of the figure suggests these Homo sapiens genes: TLR4, LBP, CD14, TIRAP, MYD88, TRAF3, TRAF6, TBK1, IRF3, IL1B
